The potential molecular pathways representing potential targets for treatment in patients with ACC, based on the results presented in the current review
The role of mTOR pathway as target for treatment in adrenocortical cancer. Maria Cristina De Martino, et al. Endocr Connect. 2019 Sep;8(9):R144-R156. PMC6733361, F1

Schematic representation of the potential molecular pathways representing potential targets for treatment in patients with ACC, based on the results presented in the current review. GFs, growth factors; GFR, growth factor receptor. Brown lines show two potential escape pathways to the treatment with mTOR inhibitors: AKT and ERK activation.

Text mining of the figure suggests these Homo sapiens genes: IGF1R, IGF2, IGF2R, IRS1, PDK1, PTEN, TSC2, TSC1, CDKN2A, CDK4, CDK6
